C1b-C4a:*-*:C1a+O1a-C1a+O4a
KEGG reaction class RC00088 (atom-type changes at the reaction centre, the different atoms and the matched atoms)

Substrate-product pairs:
  Acetaldehyde / Ethanol

Reactions:
  Ethanol + NAD+ <=> Acetaldehyde + NADH + H+ (R00754)
  Ethanol + Ubiquinone <=> Acetaldehyde + Ubiquinol (R09479)
  Ethanol + 2 Ferricytochrome cL <=> Acetaldehyde + 2 Ferrocytochrome cL + 2 H+ (R09127)
  Ethanol + 2 Ferricytochrome c <=> 2 Ferrocytochrome c + Acetaldehyde + 2 H+ (R05198)
  Ethanol + N,N-Dimethyl-4-nitrosoaniline <=> Acetaldehyde + 4-(Hydroxylamino)-N,N-dimethylaniline (R09552)
  Ethanol + NADP+ <=> Acetaldehyde + NADPH + H+ (R00746)

Pathways:
  Glycolysis / Gluconeogenesis (rn00010)
  Pyruvate metabolism (rn00620)
  Metabolic pathways (rn01100)
  Biosynthesis of secondary metabolites (rn01110)
  Microbial metabolism in diverse environments (rn01120)

Orthologs:
  alcohol dehydrogenase [EC:1.1.1.1] (K00001)
  alcohol dehydrogenase (NADP+) [EC:1.1.1.2] (K00002)
  alcohol dehydrogenase (cytochrome c) [EC:1.1.2.8] (K00114)
  S-(hydroxymethyl)glutathione dehydrogenase / alcohol dehydrogenase [EC:1.1.1.284 1.1.1.1] (K00121)
  alcohol dehydrogenase (K04022)
  acetaldehyde dehydrogenase / alcohol dehydrogenase [EC:1.2.1.10 1.1.1.1] (K04072)
  alcohol/geraniol dehydrogenase (NADP+) [EC:1.1.1.2 1.1.1.183] (K12957)
  alcohol dehydrogenase 1/7 [EC:1.1.1.1] (K13951)
  alcohol dehydrogenase 6 [EC:1.1.1.1] (K13952)
  alcohol dehydrogenase, propanol-preferring [EC:1.1.1.1] (K13953)
  alcohol dehydrogenase [EC:1.1.1.1] (K13954)
  alcohol dehydrogenase (NADP+) [EC:1.1.1.2] (K13979)
  alcohol dehydrogenase 4 [EC:1.1.1.1] (K13980)
  methanol dehydrogenase (cytochrome c) subunit 1 [EC:1.1.2.7] (K14028)
  methanol dehydrogenase (cytochrome c) subunit 2 [EC:1.1.2.7] (K14029)
  alcohol dehydrogenase class-P [EC:1.1.1.1] (K18857)
  alcohol dehydrogenase (quinone), dehydrogenase subunit [EC:1.1.5.5] (K22473)
  alcohol dehydrogenase (quinone), cytochrome c subunit [EC:1.1.5.5] (K22474)
  alcohol / (R,R)-butanediol / aldehyde dehydrogenase [EC:1.1.1.1 1.1.1.4 1.2.1.3] (K28615)
